Kulyashov2020 - Genome-Scale Metabolic Model for Geobacillus icigianus (BioModels BIOMD0000001091): Clavulanic acid biosynthesis
Organism: Geobacillus icigianus
1 reaction and 4 genes.
The model assigns no subsystems; reactions are grouped by the KEGG pathway of their KEGG reaction, so a group may be only a fragment of its pathway.

1. rxn03762, EC 2.5.1.66
   L-Arginine + Glyceraldehyde3-phosphate <-> L-N2-(2-Carboxyethyl)arginine + H+ + Phosphate  (cytosol)
   Genes: EP10_10315 and KFX33110.1 and EP10_10100 and KFX33068.1